A compound

Properties:
- Formula: C9H13FN2O12P2
- Exact mass: 421.9928
- Mol weight: 422.15

Reactions:
- ATP + 5-Fluorouridine monophosphate <=> ADP + this compound (R11891, EC 2.7.4.14)
- 5-Fluorodeoxyuridine diphosphate + Thioredoxin disulfide + H2O <=> this compound + Thioredoxin (R11893, EC 1.17.4.1)
- ATP + this compound <=> ADP + 5-Fluorouridine triphosphate (R11894, EC 2.7.4.6)

Pathways:
- Drug metabolism - other enzymes (map00983)

This compound is 5-Fluorouridine diphosphate.
KEGG compound C21748

Cross-references:
- PubChem: 354264342
